Terbinafine
Rattus norvegicus, Comparative Toxicogenomics Database, MeSH D000077291

Effects on cell and tissue processes:
- Terbinafine results in decreased cholesterol biosynthetic process, in Lens, Crystalline, Cells, Cultured (PMID 34890705)
- [Terbinafine results in decreased cholesterol biosynthetic process] which results in decreased abundance of Cholesterol, in Lens, Crystalline, Cells, Cultured (PMID 34890705)
- Terbinafine affects glutathione metabolic process, in Lens, Crystalline, Cells, Cultured (PMID 34890705)
- [Terbinafine affects glutathione metabolic process] which results in decreased abundance of Glutathione, in Lens, Crystalline, Cells, Cultured (PMID 34890705)
- Terbinafine affects maintenance of lens transparency, in Lens, Crystalline, Cells, Cultured (PMID 34890705)
